Ortholog: E3 ubiquitin-protein ligase MARCH4/9/11
KEGG ortholog K10659
Symbol: MARCH4_9_11
EC: 2.3.2.27

[Functional classification]
KEGG Orthology (KO) > Brite Hierarchies > Protein families: genetic information processing > Ubiquitin system
Enzymes > 2. Transferases > 2.3  Acyltransferases > 2.3.2  Aminoacyltransferases > 2.3.2.27  RING-type E3 ubiquitin transferase
Ubiquitin system > Ubiquitin ligases (E3) > Single Ring-finger type E3 > March proteins

[Genes in model organisms]
Homo sapiens (human): MARCHF11, MARCHF4, MARCHF9
Mus musculus (house mouse): Marchf11, Marchf9, Marchf4
Rattus norvegicus (rat): Marchf4, Marchf11, Marchf9
Danio rerio (zebrafish): marchf4a, marchf9, marchf4bl, marchf4b, marchf11

[References]
Bartee E et al. Downregulation of major histocompatibility complex class I by human ubiquitin ligases related to viral immune evasion proteins. J Virol 78:1109-20 (2004) doi:10.1128/JVI.78.3.1109-1120.2004
Morokuma Y et al. MARCH-XI, a novel transmembrane ubiquitin ligase implicated in ubiquitin-dependent protein sorting in developing spermatids. J Biol Chem 282:24806-15 (2007) doi:10.1074/jbc.M700414200
